L-tryptophan biosynthesis in Herpetosiphon aurantiacus (strain ATCC 23779 / DSM 785 / 114-95)

Class: Amino-acid biosynthesis

Sub-pathway: L-tryptophan from chorismate
Step 2 of 5: Anthranilate phosphoribosyltransferase, gene trpD (Haur_2688), UniProt A9B148, EC 2.4.2.18
  N-(5-phospho-beta-D-ribosyl)anthranilate + diphosphate = 5-phospho-alpha-D-ribose 1-diphosphate + anthranilate [RHEA:11768]
  Cofactors: Mg(2+)
  Function: Catalyzes the transfer of the phosphoribosyl group of 5-phosphorylribose-1-pyrophosphate (PRPP) to anthranilate to yield N-(5'-phosphoribosyl)-anthranilate (PRA).
  Evidence for the pathway: by sequence model
Step 5 of 5: Tryptophan synthase alpha chain, gene trpA (Haur_1693), UniProt A9B6M7, EC 4.2.1.20
  (1S,2R)-1-C-(indol-3-yl)glycerol 3-phosphate + L-serine = D-glyceraldehyde 3-phosphate + L-tryptophan + H2O [RHEA:10532]
  Function: The alpha subunit is responsible for the aldol cleavage of indoleglycerol phosphate to indole and glyceraldehyde 3-phosphate.
  Evidence for the pathway: by sequence model
